A compound

[Properties]
- Formula: C13H15NO6
- Exact mass: 281.0899
- Mol weight: 281.26

[Classification]
- Pesticides > Obsolete pesticides > Fungicides > Others

Name of this compound: Fenitropan
KEGG compound C18938

[Cross-references]
- CAS: 65934-95-4
- PubChem: 124489610
- ChEBI: 82079
